Organism: Homo sapiens

Complexes listed under this subunit:
STING complex: [this subunit] x2 [ComplexPortal, PDB; PMID 14755292; PDB:6ukz, PDB:9ct3, PDB:8a2h, PDB:8gt6, PDB:9cub, PDB:4loh, PDB:8b2j, PDB:8flk]

Subunit: STING1